Enzyme: FGFR4
Organism: Homo sapiens
Modification: phosphorylation
Protein name: Fibroblast growth factor receptor 4

Substrates and sites (the sources may list a subunit or partner of the modifying enzyme):
- FGFR4: Tyr642 [Reactome, SIGNOR; PMID 18670643]; Tyr643 [Reactome, SIGNOR; PMID 18670643]; Tyr714 [HPRD, KEA; PMID 10918587, 8576110]; Tyr754 [HPRD, KEA, PhosphoSite, Reactome, SIGNOR, phosphoELM; PMID 10918587, 8576110]
- GLO1: Tyr136 [SIGNOR; PMID 34838714]
- PLCG1: Tyr771 [KEA; PMID 12601080, 15144186, 15592455, 16038803, 1689310, 1708307, 7682059, 8657103]; Tyr783 [KEA; PMID 12601080, 16038803, 16126727, 16153436, 1689310, 1708307, 7682059, 8657103, 8885868]; Tyr1253 [KEA; PMID 12601080, 15144186, 1689310, 17081983, 1708307, 7682059, 8885868]; Tyr1254 [KEA; PMID 12601080, 15144186, 1689310, 17081983, 1708307, 7682059, 8885868]
- RPS6KA3: Tyr488 [PhosphoSite, phosphoELM]
- STAT1: Tyr701 [HPRD, KEA, PhosphoSite, SIGNOR, phosphoELM; PMID 10918587, 11294897, 11839738, 12637327, 12817007, 15322115, 7543024, 7657660, 7690989, 10748192, 10982844, 11152457, 11438544, 7592750, 9355737]
- STAT3: Tyr704 [HPRD, KEA; PMID 10918587, 11294897, 11350938, 11940572, 12244095, 12576423, 12626508, 14551213, 17016520, 17389395, 19901323, 8626374]; Tyr705 [HPRD, KEA, PhosphoSite, SIGNOR, phosphoELM; PMID 10918587, 11294897, 11350938, 11940572, 12244095, 12576423, 12626508, 14551213, 16497976, 17016520, 17389395, 19901323, 8626374, 11429593, 11850821, 15592455, 8272872, 9083098, 9305919, 9566874, 9582023]
- STK4: Tyr433 [PhosphoSite, Sparser; PMID 30903103]